Reaction: H2O + 2-Aminobenzoyl-LLRFSKQ-N-(2,4-dinitrophenyl)ethylenediamine <-> 2-Aminobenzoyl-LLR + FSKQ-N-(2,4-dinitrophenyl)ethylenediamine (SABIO-RK)

Trypanosoma cruzi: cruzipain (EC 3.4.22.51).
  - 2-Aminobenzoyl-LLRFSKQ-N-(2,4-dinitrophenyl)ethylenediamine + H2O => FSKQ-N-(2,4-dinitrophenyl)ethylenediamine + 2-Aminobenzoyl-LLR; rate law Michaelis-Menten; recombinant; pH 6.5, 30 °C; kcat 6.7 s^-1, kcat/Km(2-Aminobenzoyl-LLRFSKQ-N-(2,4-dinitrophenyl)ethylenediamine) 1.861e+06 M^-1 s^-1, Km(2-Aminobenzoyl-LLRFSKQ-N-(2,4-dinitrophenyl)ethylenediamine) 3.6e-06 M